Left side:
- 3beta-hydroxy-5-cholenate [3β-hydroxy-5-cholenoate(1−)]: CHEBI:195610; formula C24H37O3, charge -1; SMILES C[C@H](CCC(=O)[O-])[C@H]1CC[C@H]2[C@@H]3CC=C4C[C@@H](O)CC[C@]4(C)[C@H]3CC[C@]12C
- 3'-phosphoadenylyl sulfate [3'-phosphonato-5'-adenylyl sulfate(4−)]: CHEBI:58339; formula C10H11N5O13P2S, charge -4; SMILES Nc1ncnc2c1ncn2[C@@H]1O[C@H](COP(=O)([O-])OS(=O)(=O)[O-])[C@@H](OP(=O)([O-])[O-])[C@H]1O
Right side:
- 3beta-sulfo-5-cholenate [3β-sulfo-5-cholenoate(2−)]: CHEBI:195614; formula C24H36O6S, charge -2; SMILES C[C@H](CCC(=O)[O-])[C@H]1CC[C@H]2[C@@H]3CC=C4C[C@@H](OS(=O)(=O)[O-])CC[C@]4(C)[C@H]3CC[C@]12C
- adenosine 3',5'-bisphosphate [adenosine 3',5'-bismonophosphate(4−)]: CHEBI:58343; formula C10H11N5O10P2, charge -4; SMILES Nc1ncnc2c1ncn2[C@@H]1O[C@H](COP(=O)([O-])[O-])[C@@H](OP(=O)([O-])[O-])[C@H]1O
- H(+) [hydron]: CHEBI:15378; formula H, charge 1; SMILES [H+]
Reaction SMILES (left to right): [H][C@@]12C/C=C3/C[C@@H](O)CC[C@]3(C)[C@@]1([H])CC[C@]1(C)[C@@H]([C@H](C)CCC(=O)[O-])CC[C@@]21[H].NC1=NC=NC2=C1N=CN2[C@@H]1O[C@H](COP(=O)([O-])OS(=O)(=O)[O-])[C@@H](OP(=O)([O-])[O-])[C@H]1O>>[H][C@@]12C/C=C3/C[C@@H](OS(=O)(=O)[O-])CC[C@]3(C)[C@@]1([H])CC[C@]1(C)[C@@H]([C@H](C)CCC(=O)[O-])CC[C@@]21[H].NC1=NC=NC2=C1N=CN2[C@@H]1O[C@H](COP(=O)([O-])[O-])[C@@H](OP(=O)([O-])[O-])[C@H]1O.[H+]
Status: approved, chemically balanced.

Enzymes curated in Swiss-Prot (1 proteins, 1 organisms):
- Rattus norvegicus (Rat): Sult2a6, Sulfotransferase 2A6 (P22789; physiological direction left-to-right; experimental; PMID:2754334)

Literature: PMID:2754334

These participants make up RHEA:77199: 3beta-hydroxy-5-cholenate + 3'-phosphoadenylyl sulfate = 3beta-sulfo-5-cholenate + adenosine 3',5'-bisphosphate + H(+)
